(11Z,14Z,17Z)-eicosatrienamide + H2O = (11Z,14Z,17Z)-eicosatrienoate + NH4(+)
Rhea reaction RHEA:63000

Participants:
- (11Z,14Z,17Z)-eicosatrienamide [(11Z,14Z,17Z)-icosatrienamide]: CHEBI:146164; formula C20H35NO, charge 0; SMILES CC/C=C\C/C=C\C/C=C\CCCCCCCCCC(N)=O
- H2O [water]: CHEBI:15377; formula H2O, charge 0; SMILES O
- (11Z,14Z,17Z)-eicosatrienoate [(11Z,14Z,17Z)-icosatrienoate]: CHEBI:77223; formula C20H33O2, charge -1; SMILES CC/C=C\C/C=C\C/C=C\CCCCCCCCCC(=O)[O-]
- NH4(+) [ammonium]: CHEBI:28938; formula H4N, charge 1; SMILES [NH4+]
Reaction SMILES (left to right): CC/C=C\C/C=C\C/C=C\CCCCCCCCCC(N)=O.[H]O[H]>>CC/C=C\C/C=C\C/C=C\CCCCCCCCCC(=O)[O-].[H][N+]([H])([H])[H]
Status: approved, chemically balanced.
Specific form of: a fatty acylamide + H2O = a fatty acid + NH4(+) (RHEA:63032)

Enzymes curated in Swiss-Prot (4 proteins, 4 organisms):
- Rattus norvegicus (Rat): Faah, Fatty-acid amide hydrolase 1 (P97612; physiological direction left-to-right; experimental; PMID:11128635)
- Homo sapiens (Human): FAAH, Fatty-acid amide hydrolase 1 (O00519; physiological direction left-to-right; by similarity)
- Mus musculus (Mouse): Faah, Fatty-acid amide hydrolase 1 (O08914; physiological direction left-to-right; by similarity)
- Sus scrofa (Pig): FAAH, Fatty-acid amide hydrolase 1 (Q9TUI8; physiological direction left-to-right; by similarity)

Literature: PMID:11128635
